Organism: Homo sapiens

Regulation collected from pathway and interaction resources:
1. F7 (Coagulation factor VII) activates [this gene product] [Cui2007, HPRD, SIGNOR, Wang; PMID 2248955, 29880919]
2. GGCX (Vitamin K-dependent gamma-carboxylase) activates [this gene product] [HPRD, HPRD-phos, SIGNOR; PMID 11133752, 31226734]
3. SERPINC1 (Antithrombin-III) inhibits [this gene product] [DIP, HINT, SIGNOR, SPIKE, Wang; PMID 20080729, 31030036]
4. F11 (Coagulation factor XI) activates [this gene product] [Cui2007, SIGNOR, SPIKE, Wang; PMID 20110423]
5. F2 (Prothrombin) activates [this gene product] [HPRD, SPIKE, Wang; PMID 15039440]
6. F3+F7 complex activates [this gene product] [SIGNOR; PMID 32665005]
7. HNF4A (Hepatocyte nuclear factor 4-alpha) acts on [this gene product] [SPIKE; PMID 8562402]
8. Signalling regulators without a cited paper, each inhibits [this gene product]: APP, ZFHX3 [Wang]
9. Signalling regulators without a cited paper, each activates [this gene product]: F10, GP5, GP9 [Wang]
10. CEBPA (CCAAT/enhancer-binding protein alpha) induces transcription of [this gene product] [DoRothEA-A, HTRI, HTRIdb, RegNetwork, SIGNOR, TRED, TRRUST, DoRothEA confidence A; PMID 8075306]
11. Transcription factors without a cited paper, each regulates transcription of [this gene product]: NR2F2 [TFe, DoRothEA confidence A]
12. Small molecules without a cited paper, each acts on [this gene product]: 5743 [CancerDrugsDB]
13. Carboxylation at Glu53 by GGCX [HPRD, SIGNOR; PMID 11133752]
14. Carboxylation at Glu54 by GGCX [HPRD, SIGNOR; PMID 11133752]
15. Carboxylation at Glu61 by GGCX [HPRD, SIGNOR; PMID 11133752]
16. Carboxylation at Glu63 by GGCX [HPRD, SIGNOR; PMID 11133752]
17. Carboxylation at Glu66 by GGCX [HPRD, SIGNOR; PMID 11133752]
18. Carboxylation at Glu67 by GGCX [HPRD, SIGNOR; PMID 11133752]
19. Carboxylation at Glu72 by GGCX [HPRD, SIGNOR; PMID 11133752]
20. Carboxylation at Glu73 by GGCX [HPRD, SIGNOR; PMID 11133752]
21. Carboxylation at Glu76 by GGCX [HPRD, SIGNOR; PMID 11133752]
22. Carboxylation at Glu79 by GGCX [HPRD, SIGNOR; PMID 11133752]
23. Carboxylation at Glu82 by GGCX [HPRD, SIGNOR; PMID 11133752]
24. Carboxylation at Glu86 by GGCX [HPRD, SIGNOR; PMID 11133752]
25. Binding partners, no direction known: F3 [Cui2007, Wang]

Intercellular roles and location: ecm regulator, extracellular, intracellular, receptor, secreted
SIGNOR pathways: Vitamin-K cycle

Target: F9
Identifier: P00740
Protein name: Coagulation factor IX